TAS2R16 (Homo sapiens): relations recorded in Comparative Toxicogenomics Database
Pathway Commons computed the links between genes from records about chemicals. Many just mean that two genes share a chemical or a treatment in the cited papers.

TAS2R16 is affected by CGP 52608 [PMID 28238834]; aflatoxin B1 [PMID 27153756]; benzo[a]pyrene [PMID 27901495]; crocidolite asbestos [PMID 17331233]; etebenecid [PMID 21629661]; probenecid [PMID 21629661]; salicin [PMID 21629661]; sodium arsenite [PMID 28589171]; valproic acid [PMID 29154799].
TAS2R16 is in a complex with RORA.